Pathway figure: Schematic diagram summarizes the regulation of lipid metabolism in normal or malignant B cells
Paper: Leveraging altered lipid metabolism in treating B cell malignancies. Jaewoong Lee, et al. Prog Lipid Res. 2024 Jul 17;95(NA). PMC11347096, F5
Candidate Homo sapiens genes, from OCR of the figure and alias matching: BTK, BCR, SPHK1, SPHK2, UGCG, MYC, PTEN, FASN, SRC, CARD11, MYD88

Caption: The schematic diagram summarizes the regulation of lipid metabolism in normal or malignant B cells. In response to foreign antigens, BCR signaling triggers a pro-inflammatory immune response via activation of the NF-κB signaling pathway and promotes intensive proliferation supported by various lipid species such as fatty acids, PG, CL, sphingolipids, phospholipids, and cholesterol. In B cell malignancy, constitutive BCR signaling, achieved by mutations in genes such as BCR-ABL1 in early B cell leukemia or PI3K, MYC, PTEN, CD79B, CARD11, MYD88, and RAS in mature B cell lymphoma, contributes to uncontrolled cell proliferation, survival, and drug resistance
